LINC01107 (Homo sapiens): relations recorded in Comparative Toxicogenomics Database

LINC01107 is affected by benzo[a]pyrene [PMID 30157460]; bisphenol A [PMID 31601247]; fulvestrant [PMID 31601247]; valproic acid [PMID 29154799].